Pathway figure: Schematic graphics illustrating the pathway of histamine (HA) synthesis, release, and inactivation and our interpretation on the changes in the CSF HA and tele‐methylhistamine (t‐MeHA) levels seen with the narcoleptic children
Paper: Impaired histaminergic neurotransmission in children with narcolepsy type 1. Patricia Franco, et al. CNS Neurosci Ther. 2019 Mar;25(3):386-395. PMC6488909, F1

Caption: Schematic graphics illustrating the pathway of histamine (HA) synthesis, release, and inactivation and our interpretation on the changes in the CSF HA and tele‐methylhistamine (t‐MeHA) levels seen with the narcoleptic children. HA is synthetized solely by histidine decarboxylase (HDC) and inactivated, once released from terminals, by HA‐N‐methyltransferase producing the direct metabolite t‐MeHA. Bar presentation of HA and t‐MeHA levels is based on the values given in Table 1. Our narcoleptic children showed a marked increase in CSF HA, which unlikely indicates an upregulation of HA synthesis or/and release because of an accompanied marked decrease in t‐MeHA. This concomitant increase in HA and decrease in t‐MeHA lead to a remarkable decrease in the t‐MeHA/HA ratio (7.2 folds), indicating an abnormal accumulation or impaired utilization of HA. On a more functional level, our observations strongly suggest that HA neurotransmission is prominently affected in narcoleptic children. The confirmation of such impaired dynamic of the brain HA system as a causative agent in narcolepsy awaits further development of direct neurochemical monitoring of HA transmission in the human brain
